Ortholog: microRNA 124
KEGG ortholog K17126
Symbol: MIR124

## Pathways
  MicroRNAs in cancer (map05206)

## Functional classification
  KEGG Orthology (KO) > Brite Hierarchies > Protein families: signaling and cellular processes > Exosome
  KEGG Orthology (KO) > Brite Hierarchies > RNA family > Non-coding RNAs
  Exosome > Exosomal RNA > Exosomal RNA of neural cells
  Non-coding RNAs > Other eukaryotic RNA > Micro RNA

## Genes in model organisms
  Homo sapiens (human): MIR124-1, MIR124-2, MIR124-3
  Mus musculus (house mouse): Gm51272, Mir124a-1, Mir124a-2, Mir124a-3
  Rattus norvegicus (rat): Mir124-2, Mir124-3, Mir124-1
  Danio rerio (zebrafish): mir124-1, mir124-2, mir124-3, mir124-5, mir124-6, dre-mir-124-4

## References
  Ben Gacem R et al. Methylation of miR-124a-1, miR-124a-2, and miR-124a-3 genes correlates with aggressive and advanced breast cancer disease. Tumour Biol 35:4047-56 (2014) doi:10.1007/s13277-013-1530-4
